Organism: Homo sapiens
Location: Cell membrane; Single-pass type I membrane protein
General function: Involved in calcium ion binding
Specific function: Potential calcium-dependent cell-adhesion protein
Domains: Cadherin (PF00028), Cadherin_2 (PF08266)

Associated metabolites
Calcium

Gene Ontology
Component: cell part; membrane; plasma membrane
Function: ion binding; cation binding; metal ion binding; binding; calcium ion binding
Process: cellular process; cell adhesion; cell-cell adhesion; homophilic cell adhesion

References
PMID 15815621, PMID 10718198, PMID 11549318

Protein: Protocadherin-10 (gene PCDH10, UniProt Q9P2E7, HMDBP07868, locus 4q28.3)